Ortholog: myosin III
KEGG ortholog K08834
Symbol: MYO3, DFNB30
EC: 2.7.11.1

Pathways:
  Phototransduction - fly (map04745)
  Motor proteins (map04814)

Diseases:
  Deafness, autosomal dominant (H00604)
  Deafness, autosomal recessive (H00605)

Functional classification:
  KEGG Orthology (KO) > Brite Hierarchies > Protein families: metabolism > Protein kinases
  KEGG Orthology (KO) > Brite Hierarchies > Protein families: signaling and cellular processes > Cilium and associated proteins
  KEGG Orthology (KO) > Brite Hierarchies > Protein families: signaling and cellular processes > Cytoskeleton proteins
  Enzymes > 2. Transferases > 2.7  Transferring phosphorus-containing groups > 2.7.11  Protein-serine/threonine kinases > 2.7.11.1  non-specific serine/threonine protein kinase
  Protein kinases > Serine/threonine kinases: STE group > STE20 family
  Cilium and associated proteins > Other cilia and associated proteins > Stereociliary proteins
  Cytoskeleton proteins > Eukaryotic cytoskeleton proteins > Actin filaments / Microfilaments > Actin-binding proteins > Myosins

Genes in model organisms:
  Homo sapiens (human): MYO3B, MYO3A
  Mus musculus (house mouse): Myo3b, Myo3a
  Drosophila melanogaster (fruit fly): ninaC
  Rattus norvegicus (rat): Myo3b, Myo3a
  Danio rerio (zebrafish): myo3a, myo3b

Cross-references:
  GO: 0000146

References:
  Bahler M. Are class III and class IX myosins motorized signalling molecules? Biochim Biophys Acta 1496:52-9 (2000) doi:10.1016/S0167-4889(00)00008-2
  Walsh T et al. From flies' eyes to our ears: mutations in a human class III myosin cause progressive nonsyndromic hearing loss DFNB30. Proc Natl Acad Sci U S A 99:7518-23 (2002) doi:10.1073/pnas.102091699
